Melithiazole E
KEGG compound C15712
Also called: Cystothiazole A

[Properties]
  Formula: C20H26N2O4S2
  Exact mass: 422.1334
  Mol weight: 422.57
  Sequence: 0 Iso  1 Cys  2 Cys  3 Mam  4 Mtm  5 Man  6 Gly
  Type: PKNRP
  Organism: Cystobacter fuscus strain AJ-13278
  Gene: 0 ctaB [UP:Q5MD36]; 1 ctaC [UP:Q5MD35]; 2-3 ctaD [UP:Q5MD34]; 4 ctaE [UP:Q5MD33]; 5 ctaF [UP:Q5MD32]; 6 ctaG [UP:Q5MD31]

[Cross-references]
  PubChem: 47205038
  ChEBI: 65716
  KNApSAcK: C00016023
  J-GLOBAL: J939.984D
